Curated chemical-gene interactions, Comparative Toxicogenomics Database
Organism: Ctenopharyngodon idella

Effects on cell and tissue processes:
- albicanol inhibits the reaction [[profenofos affects cellular calcium ion homeostasis] which results in increased abundance of the compound], in Hepatocytes, Cell Line (PMID 37196524)
- [profenofos affects cellular calcium ion homeostasis] which results in increased abundance of the compound, in Hepatocytes, Cell Line (PMID 37196524)

Compound: Calcium (MeSH D002118)
